N-(deoxyguanosin-8-yl)-1-aminopyrene
Homo sapiens, Comparative Toxicogenomics Database, MeSH C045229

N-(deoxyguanosin-8-yl)-1-aminopyrene results in decreased expression of protein:
- VEGFA (PMID 16638750)
